LINC01743 (Homo sapiens): relations recorded in Comparative Toxicogenomics Database

LINC01743 is affected by aflatoxin B1 [PMID 30157460]; bisphenol F [PMID 31601247]; fulvestrant [PMID 31601247]; sodium arsenite [PMID 29301061].